A lipid-related gene of Homo sapiens (LIPID MAPS Proteome Database).

EC Number: 2.5.1.87
GO function: transferase activity, transferring alkyl or aryl (other than methyl) groups (IEA)
GO process: angiogenesis (IEA); cell differentiation (IEA); intracellular cholesterol transport (IGI); protein glycosylation (IEA); sterol homeostasis (IEA)
GO component: endoplasmic reticulum membrane (IDA); integral component of membrane (IEA)
Domains: Decaprenyl diphosphate synthase-like

This is NUS1, nuclear undecaprenyl pyrophosphate synthase 1 homolog (S. cerevisiae) (Homo sapiens).